L-cysteine biosynthesis in Escherichia coli O157:H7

Class: Amino-acid biosynthesis

Sub-pathway: L-cysteine from L-serine
Step 1 of 2: Serine acetyltransferase, gene cysE (Z5034), UniProt P0A9D6, EC 2.3.1.30
  L-serine + acetyl-CoA = O-acetyl-L-serine + CoA [RHEA:24560]
  Location: Cytoplasm
Step 2 of 2: Cysteine synthase A, gene cysK (Z3680), UniProt P0ABK6, EC 2.5.1.47
  O-acetyl-L-serine + hydrogen sulfide = L-cysteine + acetate [RHEA:14829]
  Cofactors: pyridoxal 5'-phosphate
